# Acetyl-CoA carboxylase (Acetyl-CoA carboxylase beta, acacb, UniProt F1QM37)

Organism: not recorded
Cofactors: Biotin

## Reactions catalysed
Adenosine triphosphate + Acetyl-CoA + Hydrogen carbonate => Adenosine diphosphate + Phosphate + Malonyl-CoA